Organism: Kluyveromyces lactis (strain ATCC 8585 / CBS 2359 / DSM 70799 / NBRC 1267 / NRRL Y-1140 / WM37) (Yeast) (Candida sphaerica)

Sub-pathway: L-histidine from 5-phospho-alpha-D-ribose 1-diphosphate
Step 1 of 9: ATP phosphoribosyltransferase, gene HIS1 (KLLA0F27489g), UniProt Q6CID6, EC 2.4.2.17
  1-(5-phospho-beta-D-ribosyl)-ATP + diphosphate = 5-phospho-alpha-D-ribose 1-diphosphate + ATP [RHEA:18473]
  Location: Cytoplasm
  Function: Catalyzes the condensation of ATP and 5-phosphoribose 1-diphosphate to form N'-(5'-phosphoribosyl)-ATP (PR-ATP). Has a crucial role in the pathway because the rate of histidine biosynthesis seems to be controlled primarily by regulation of the enzymatic activity (By similarity).
Step 2 of 9: Histidine biosynthesis trifunctional protein, gene HIS4 (KLLA0C01452g), UniProt O13471, EC 3.5.4.19, 3.6.1.31, 1.1.1.23
  1-(5-phospho-beta-D-ribosyl)-5'-AMP + H2O = 1-(5-phospho-beta-D-ribosyl)-5-[(5-phospho-beta-D-ribosylamino)methylideneamino]imidazole-4-carboxamide [RHEA:20049]
  1-(5-phospho-beta-D-ribosyl)-ATP + H2O = 1-(5-phospho-beta-D-ribosyl)-5'-AMP + diphosphate + H(+) [RHEA:22828]
  L-histidinol + 2 NAD(+) + H2O = L-histidine + 2 NADH + 3 H(+) [RHEA:20641]
  Cofactors: Zn(2+)
Step 3 of 9: Histidine biosynthesis trifunctional protein, gene HIS4 (KLLA0C01452g), UniProt O13471, EC 3.5.4.19, 3.6.1.31, 1.1.1.23
  1-(5-phospho-beta-D-ribosyl)-5'-AMP + H2O = 1-(5-phospho-beta-D-ribosyl)-5-[(5-phospho-beta-D-ribosylamino)methylideneamino]imidazole-4-carboxamide [RHEA:20049]
  1-(5-phospho-beta-D-ribosyl)-ATP + H2O = 1-(5-phospho-beta-D-ribosyl)-5'-AMP + diphosphate + H(+) [RHEA:22828]
  L-histidinol + 2 NAD(+) + H2O = L-histidine + 2 NADH + 3 H(+) [RHEA:20641]
  Cofactors: Zn(2+)
Step 4 of 9: 1-(5-phosphoribosyl)-5-[(5-phosphoribosylamino)methylideneamino] imidazole-4-carboxamide isomerase, gene HIS6 (KLLA0D16148g), UniProt Q6CQL7, EC 5.3.1.16
  1-(5-phospho-beta-D-ribosyl)-5-[(5-phospho-beta-D-ribosylamino)methylideneamino]imidazole-4-carboxamide = 5-[(5-phospho-1-deoxy-D-ribulos-1-ylimino)methylamino]-1-(5-phospho-beta-D-ribosyl)imidazole-4-carboxamide [RHEA:15469]
  Location: Cytoplasm
Step 6 of 9: Imidazoleglycerol-phosphate dehydratase, gene HIS3 (KLLA0F00968g), UniProt Q6CLR6, EC 4.2.1.19
  D-erythro-1-(imidazol-4-yl)glycerol 3-phosphate = 3-(imidazol-4-yl)-2-oxopropyl phosphate + H2O [RHEA:11040]
Step 9 of 9: Histidine biosynthesis trifunctional protein, gene HIS4 (KLLA0C01452g), UniProt O13471, EC 3.5.4.19, 3.6.1.31, 1.1.1.23
  1-(5-phospho-beta-D-ribosyl)-5'-AMP + H2O = 1-(5-phospho-beta-D-ribosyl)-5-[(5-phospho-beta-D-ribosylamino)methylideneamino]imidazole-4-carboxamide [RHEA:20049]
  1-(5-phospho-beta-D-ribosyl)-ATP + H2O = 1-(5-phospho-beta-D-ribosyl)-5'-AMP + diphosphate + H(+) [RHEA:22828]
  L-histidinol + 2 NAD(+) + H2O = L-histidine + 2 NADH + 3 H(+) [RHEA:20641]
  Cofactors: Zn(2+)

Pathway: L-histidine biosynthesis (amino-acid biosynthesis) in Kluyveromyces lactis (strain ATCC 8585 / CBS 2359 / DSM 70799 / NBRC 1267 / NRRL Y-1140 / WM37) (Yeast) (Candida sphaerica).
